Organisms with evidence: Escherichia coli str. K-12 substr. MG1655, Saccharopolyspora spinosa, Haloferax volcanii, Streptomyces antibioticus, Saccharopolyspora erythraea NRRL 2338, Escherichia coli, Streptomyces sp. KCTC 0041BP, Aneurinibacillus thermoaerophilus, Streptomyces venezuelae, Actinoalloteichus caeruleus, Streptomyces argillaceus, Streptomyces ravidus, Streptomyces fradiae, Streptomyces peucetius subsp. caesius, Sulfurisphaera tokodaii, Micromonospora megalomicea, Streptomyces venezuelae ATCC 10712, Escherichia coli O7:K1
Source: MetaCyc
The source copy stores no step order; order and directions below are inferred from shared metabolites.

Reactions in order:
1. dTTP + α-D-glucopyranose 1-phosphate + H+ => dTDP-α-D-glucose + diphosphate (EC 2.7.7.24)
   enzyme: dTDP-glucose pyrophosphorylase [Escherichia coli], encoded by rffH (b3789); located in cytosol
   enzyme: glucose-1-phosphate thymidylyltransferase [Saccharopolyspora spinosa], encoded by gtt (Q93EK1)
   enzyme: glucose-1-phosphate thymidylyltransferase [Haloferax volcanii], encoded by agl11 (HVO_2057)
   enzyme: glucose-1-phosphate thymidylyltransferase [Streptomyces antibioticus], encoded by oleS (Q9RR29)
   enzyme: glucose-1-phosphate thymidylyltransferase [Saccharopolyspora erythraea], encoded by rfbA (A4FPS2)
   enzyme: glucose-1-phosphate thymidylyltransferase [Escherichia coli], encoded by rmlA (Q6E7F3)
   enzyme: glucose-1-phosphate thymidylyltransferase [Streptomyces sp. KCTC 0041BP], encoded by gerD (Q331R2)
   enzyme: glucose-1-phosphate thymidylyltransferase [Aneurinibacillus thermoaerophilus], encoded by rmlA (Q6T1W3)
   enzyme: glucose-1-phosphate thymidylyltransferase [Streptomyces venezuelae], encoded by desIII (Q9ZGH2), jadQ
   enzyme: glucose-1-phosphate thymidylyltransferase [Actinoalloteichus caeruleus], encoded by novV (Q9L9E6)
   enzyme: dTDP-glucose pyrophosphorylase [Escherichia coli], encoded by rfbA (b2039); cofactors: Mg2+; inhibited by UDP-D-glucose (competitive), diphosphate, dTDP-β-L-rhamnose, dTDP-α-D-glucose; located in cytosol
   enzyme: glucose-1-phosphate thymidylyltransferase, gene not recorded
   enzyme: glucose-1-phosphate thymidylyltransferase [Streptomyces argillaceus], encoded by mtmD (Q194R4)
   enzyme: glucose-1-phosphate thymidylyltransferase [Streptomyces ravidus], encoded by ravd (D1H0J0)
   enzyme: glucose-1-phosphate thymidylyltransferase [Streptomyces fradiae], encoded by tylA1 (Q54143)
   enzyme: glucose-1-phosphate thymidylyltransferase [Streptomyces peucetius subsp. caesius], encoded by dnmL (C6K8M0)
   enzyme: glucose-1-phosphate thymidylyltransferase [Sulfolobus tokodaii], encoded by ST0452 (STK_04520); cofactors: Mg2+
   enzyme: glucose-1-phosphate thymidylyltransferase [Micromonospora megalomicea], encoded by megL
2. dTDP-α-D-glucose => H2O + dTDP-4-dehydro-6-deoxy-α-D-glucopyranose (EC 4.2.1.46)
   enzyme: dTDP-glucose 4,6-dehydratase [Streptomyces sp. KCTC 0041BP], encoded by gerE (Q331R3); cofactors: NAD+
   enzyme: dTDP-glucose 4,6-dehydratase [Escherichia coli], encoded by rmlB (Q6E7F4)
   enzyme: dTDP-glucose 4,6-dehydratase [Aneurinibacillus thermoaerophilus], encoded by rmlB (Q6T1W2)
   enzyme: dTDP-glucose 4,6-dehydratase [Streptomyces venezuelae], encoded by desIV (Q9ZGH3), jadT (Q939Q5)
   enzyme: dTDP-glucose 4,6-dehydratase [Actinoalloteichus caeruleus], encoded by novT (Q9L9E8)
   enzyme: dTDP-glucose 4,6-dehydratase, gene not recorded
   enzyme: dTDP-glucose 4,6-dehydratase [Streptomyces fradiae], encoded by tylA2 (Q54144)
   enzyme: dTDP-glucose 4,6-dehydratase [Escherichia coli], encoded by rfbB (b2041); cofactors: NAD+; inhibited by R'C(R)SH, dTDP-6-deoxy-α-D-glucose (competitive); located in cytosol
   enzyme: dTDP-glucose 4,6-dehydratase [Streptomyces argillaceus], encoded by mtmE (Q194R3)
   enzyme: dTDP-D-glucose 4,6-dehydratase [Streptomyces peucetius subsp. caesius], encoded by dnmM (Q9R5L1); cofactors: NAD+
   enzyme: dTDP-glucose 4,6-dehydratase [Streptomyces ravidus], encoded by ravE (D1H0J1); cofactors: NAD+
   enzyme: dTDP-glucose 4,6-dehydratase [Streptomyces antibioticus], encoded by oleE (Q9RR28)
   enzyme: dTDP-glucose-4,6-dehydratase [Haloferax volcanii], encoded by agl12 (HVO_2059)
   enzyme: dTDP-glucose 4,6-dehydratase [Saccharopolyspora erythraea], encoded by gdh (Q54116); cofactors: NAD+; inhibited by dTTP (competitive), dTDP (competitive)
   enzyme: dTDP-glucose 4,6-dehydratase [Escherichia coli], encoded by rffG (b3788); cofactors: NAD+; located in cytosol
   enzyme: dTDP-glucose 4,6-dehydratase [Saccharopolyspora spinosa], encoded by gdh (Q93EK0); activated by NAD+
   enzyme: dTDP-glucose 4,6-dehydratase [Micromonospora megalomicea], encoded by megM
3. dTDP-4-dehydro-6-deoxy-α-D-glucopyranose + L-glutamate <=> dTDP-viosamine + 2-oxoglutarate (EC 2.6.1.33)
   enzyme: dTDP-4-amino-4,6-dideoxy-D-glucose transaminase [Streptomyces venezuelae], encoded by desI (Q9ZGH0); cofactors: pyridoxal 5'-phosphate
   enzyme: dTDP-4-amino-4,6-dideoxy-D-glucose transaminase [Saccharopolyspora erythraea], encoded by eryCIV (A4F7N3)
   enzyme: dTDP-4-amino-4,6-dideoxy-D-glucose transaminase [Escherichia coli O7:K1], encoded by vioA (Q9XCW4); cofactors: pyridoxal 5'-phosphate; inhibited by Co2+
4. S-adenosyl-L-methionine + dTDP-viosamine + a reduced unknown electron carrier => dTDP-3-dehydro-4,6-deoxy-α-D-glucose + ammonium + L-methionine + 5'-deoxyadenosine + an oxidized unknown electron carrier + H+ (EC 4.3.1.30)
   enzyme: dTDP-4-amino-4,6-dideoxy-D-glucose deaminase [Saccharopolyspora erythraea], encoded by eryCV (A4F7N2)
   enzyme: dTDP-4-amino-4,6-dideoxy-D-glucose deaminase [Streptomyces venezuelae], encoded by desII (Q9ZGH1); cofactors: a [4Fe-4S] iron-sulfur cluster
5. dTDP-3-dehydro-4,6-deoxy-α-D-glucose + L-glutamate <=> dTDP-3-amino-3,4,6-trideoxy-α-D-glucopyranose + 2-oxoglutarate (EC 2.6.1.106)
   enzyme: dTDP-3-dehydro-4,6-deoxy-α-D-glucose transaminase [Micromonospora megalomicea], encoded by megDII (Q9F837)
   enzyme: dTDP-3-oxo-3,4,6-trideoxy-α-D-glucopyranose transaminase [Saccharopolyspora erythraea], encoded by eryCI (SACE_0734); cofactors: pyridoxal 5'-phosphate
   enzyme: dTDP-3-oxo-3,4,6-trideoxy-α-D-glucopyranose transaminase [Streptomyces venezuelae], encoded by desV (Q9ZGH4); cofactors: pyridoxal 5'-phosphate
6. 2 S-adenosyl-L-methionine + dTDP-3-amino-3,4,6-trideoxy-α-D-glucopyranose => 2 S-adenosyl-L-homocysteine + dTDP-D-desosamine + 2 H+ (EC 2.1.1.234)
   enzyme: dTDP-3-amino-3,4,6-trideoxy-α-D-glucopyranose N,N-dimethyltransferase [Micromonospora megalomicea], encoded by megDIII (Q9F836)
   enzyme: dTDP-3-amino-3,4,6-trideoxy-α-D-glucopyranose N,N-dimethyltransferase [Streptomyces venezuelae], encoded by desVI (Q9ZGH6)
   enzyme: dTDP-3-amino-3,4,6-trideoxy-α-D-glucopyranose N,N-dimethyltransferase [Saccharopolyspora erythraea], encoded by eryCVI (A4F7N5)

Genes (42): rffH, gtt, agl11, oleS, rfbA, rmlA, gerD, desIII, novV, mtmD, ravd, tylA1, dnmL, ST0452, megL, jadQ, gerE, rmlB, desIV, novT, tylA2, rfbB, jadT, mtmE, dnmM, ravE, oleE, agl12, gdh, rffG, megM, desI, eryCIV, vioA, eryCV, desII, megDII, eryCI, desV, megDIII, desVI, eryCVI

The pathway described above is: dTDP-D-desosamine biosynthesis

Identifier: PWY-6942
Pathway class: dTDP-sugar Biosynthesis
Part of: superpathway of erythromycin biosynthesis; superpathway of megalomicin A biosynthesis
Expected taxonomic range: Bacteria
Key reactions: dTDP-3-amino-3,4,6-trideoxy-alpha-D-glucopyranose N,N-dimethyltransferase
